3,3',4,4'-tetrabromobiphenyl
Homo sapiens, Comparative Toxicogenomics Database, MeSH C036685

3,3',4,4'-tetrabromobiphenyl results in increased expression of mRNA:
- CYP11A1, CYP11B2, CYP17A1, CYP19A1, CYP21A2, HMGCR, HSD17B1, HSD17B4, HSD3B2, STAR (PMID 17447562)
